Data on one enzyme class from the literature (BRENDA)
Reaction: an archaeal alpha,omega-reduced dolichyl phosphate + acceptor = an archaeal alpha-reduced dolichyl phosphate + reduced acceptor
Natural substrates and products in Haloferax volcanii: an archaeal alpha-reduced dolichyl phosphate + reduced acceptor -> an archaeal alpha,omega-reduced dolichyl phosphate + acceptor (although HVO_1799 contributes to dolichol phosphate omega-position isoprene reduction, the absence of HVO_1799 does not prevent N-glycosylation in Haloferax volcanii) [Naparstek 2012]
Substrates and products in Haloferax volcanii: an archaeal alpha-reduced dolichyl phosphate + reduced acceptor -> an archaeal alpha,omega-reduced dolichyl phosphate + acceptor (the enzyme contributes to dolichol phosphate omega-position isoprene reduction. The actual substrate used by this enzyme has not been experimetally determined) [Naparstek 2012]
Function in Haloferax volcanii: malfunction (cells deleted of HVO_1799 fail to fully reduce the isoprene chains of membrane phospholipids and glycolipids. The absence of HVO_1799 leads to a loss of saturation of the omega-position isoprene subunit of C55 and C60 dolichol phosphate, with the effect of HVO_1799 deletion being more pronounced with C60 dolichol phosphate than with C55 dolichol phosphate. Glycosylation of dolichol phosphate in the deletion strain occurred preferentially on that version of the lipid saturated at both the alpha- and omega-position isoprene subunits) [Naparstek 2012]
Natural substrates and products in Haloferax volcanii DSM 3757: an archaeal alpha-reduced dolichyl phosphate + reduced acceptor -> an archaeal alpha,omega-reduced dolichyl phosphate + acceptor (although HVO_1799 contributes to dolichol phosphate omega-position isoprene reduction, the absence of HVO_1799 does not prevent N-glycosylation in Haloferax volcanii) [Naparstek 2012]
Substrates and products in Haloferax volcanii DSM 3757: an archaeal alpha-reduced dolichyl phosphate + reduced acceptor -> an archaeal alpha,omega-reduced dolichyl phosphate + acceptor (the enzyme contributes to dolichol phosphate omega-position isoprene reduction. The actual substrate used by this enzyme has not been experimetally determined) [Naparstek 2012]

Enzyme: EC 1.3.99.B15: dolichyl phosphate omega-isoprene reductase.
Class: Oxidoreductases > Acting on the CH-CH group of donors > With unknown physiological acceptors
Synonyms: DolP omega-isoprene reductase, HVO_1799
Protein in Haloferax volcanii: HVO_1799 (D4GSC3) (auxotrophic mutant WR536) [Naparstek 2012]
Names used in Haloferax volcanii: DolP omega-isoprene reductase [Naparstek 2012]; HVO_1799 (locus name) [Naparstek 2012]
Protein in Haloferax volcanii DSM 3757: HVO_1799 (D4GSC3) (auxotrophic mutant WR536) [Naparstek 2012]

References:
[Naparstek 2012] Naparstek, S.; Guan, Z.; Eichler, J. A predicted geranylgeranyl reductase reduces the omega-position isoprene of dolichol phosphate in the halophilic archaeon, Haloferax volcanii (2012), Biochim. Biophys. Acta, 1821, 923-933.